2-Dehydro-D-gluconate (cpd00480) in ModelSEED biochemistry

formula C6H9O7, charge -1, mass 193.0; SMILES O=C([O-])C(=O)[C@@H](O)[C@H](O)[C@H](O)CO; InChIKey VBUYCZFBVCCYFD-JJYYJPOSSA-M

Synonyms: 2-Dehydro-D-gluconic acid; 2-Keto-D-gluconic acid; 2-keto-D-gluconate; 2-ketogluconate; 2-ketolactonate; D-arabino-hex-2-ulosonate; alpha-D-arabino-2-Hexulosonic acid

KEGG C06473; MetaCyc CPD-377; ChEBI 16808; BiGG 2dhglcn

Formed in:
- NADP + GLCN <=> NADPH + H+ + 2-Dehydro-D-gluconate (rxn01277, EC 1.1.1.215)
- FAD + GLCN <=> 2-Dehydro-D-gluconate + FADH2 (rxn01279, EC 1.1.99.3)
- GLCN + A <=> 2-Dehydro-D-gluconate + AH2 (rxn06034, EC 1.1.99.3)
- FAD [inside] + GLCN [outside] <=> 2-Dehydro-D-gluconate [outside] + FADH2 [inside] (rxn12740)
- H+ [outside] + 2-Dehydro-D-gluconate [outside] <=> H+ [inside] + 2-Dehydro-D-gluconate [inside] (rxn12783)
- 2-Dehydro-D-gluconate [inside] <=> 2-Dehydro-D-gluconate [outside] (rxn12784)
- NADP [inside] + GLCN [outside] <=> NADPH [inside] + H+ [inside] + 2-Dehydro-D-gluconate [outside] (rxn13790)
- NADP + L-Idonate <=> NADPH + H+ + 2-Dehydro-D-gluconate (rxn15835, EC 1.1.1.-, 1.1.1.215)
- GLCN + Acceptor <=> 2-Dehydro-D-gluconate + Donor-H2 (rxn19795, EC 1.1.99.3)
- GLCN + Sulfur-Acceptors <=> 2 H+ + 2-Dehydro-D-gluconate + Donor-H2 (rxn48782)
Consumed in:
- ATP + 2-Dehydro-D-gluconate <=> ADP + H+ + 6-Phospho-2-dehydro-D-gluconate (rxn01921, EC 2.7.1.13)
- H+ + 2-Dehydro-D-gluconate <=> H2O + 2-Dehydro-D-glucono-1,5-lactone (rxn01922)
- NADP + 2-Dehydro-D-gluconate <=> NADPH + H+ + 2,5-diketo-D-gluconate (rxn04056, EC 1.1.1.274)
- 2-Dehydro-D-gluconate + A <=> 2,5-diketo-D-gluconate + AH2 (rxn07186, EC 1.1.99.4)
- NADH + H+ + 2-Dehydro-D-gluconate <=> NAD + GLCN (rxn07967)
- 2-Dehydro-D-gluconate + Acceptor <=> 2,5-diketo-D-gluconate + Donor-H2 (rxn19452, EC 1.1.99.4)
- 2-Dehydro-D-gluconate + Sulfur-Acceptors <=> 2 H+ + 2,5-diketo-D-gluconate + Donor-H2 (rxn48752)